Transferred to 4.8.1.4
EC 4.99.1.7
Class: Lyases > Other lyases > Sole sub-subclass for lyases that do not belong in the other subclasses

Comment:
- Transferred entry: phenylacetaldoxime dehydratase, now classified as EC 4.8.1.4, phenylacetaldoxime dehydratase

History:
- EC 4.99.1.7 created 2005, deleted 2021
